iYali: Transport, ER membrane to vacuolar membrane
Organism: Yarrowia lipolytica
7 reactions.

1. phosphatidate transport, ER membrane-vacuolar membrane (y103829)
   phosphatidate [endoplasmic reticulum membrane] ⇌ phosphatidate [vacuolar membrane]
   Note: Collapsed lipid metabolism

2. 1-phosphatidyl-1D-myo-inositol transport, ER membrane-vacuolar membrane (y103837)
   1-phosphatidyl-1D-myo-inositol [endoplasmic reticulum membrane] ⇌ 1-phosphatidyl-1D-myo-inositol [vacuolar membrane]
   Note: Collapsed lipid metabolism

3. phosphatidyl-L-serine transport, ER membrane-vacuolar membrane (y103845)
   phosphatidyl-L-serine [endoplasmic reticulum membrane] ⇌ phosphatidyl-L-serine [vacuolar membrane]
   Note: Collapsed lipid metabolism

4. phosphatidylethanolamine transport, vacuolar membrane-ER membrane (y103853)
   phosphatidylethanolamine [vacuolar membrane] ⇌ phosphatidylethanolamine [endoplasmic reticulum membrane]
   Note: Collapsed lipid metabolism

5. 1-phosphatidyl-1D-myo-inositol 3-phosphate transport, vacuolar membrane-ER membrane (y103861)
   1-phosphatidyl-1D-myo-inositol 3-phosphate [vacuolar membrane] ⇌ 1-phosphatidyl-1D-myo-inositol 3-phosphate [endoplasmic reticulum membrane]
   Note: Collapsed lipid metabolism

6. 1-phosphatidyl-1D-myo-inositol 3-phosphate transport, vacuolar membrane-Golgi membrane (y103941)
   1-phosphatidyl-1D-myo-inositol 3-phosphate [vacuolar membrane] ⇌ 1-phosphatidyl-1D-myo-inositol 3-phosphate [Golgi membrane]
   Note: Collapsed lipid metabolism

7. 1-phosphatidyl-1D-myo-inositol 3,5-bisphosphate transport, vacuolar membrane-cell envelope (y103949)
   1-phosphatidyl-1D-myo-inositol 3,5-bisphosphate [vacuolar membrane] ⇌ 1-phosphatidyl-1D-myo-inositol 3,5-bisphosphate [cell envelope]
   Note: Collapsed lipid metabolism